Carbamoyl phosphate degradation: steps and enzymes across species

Class: Metabolic intermediate metabolism. Curated in 24 organisms.

Sub-pathway: CO(2) and NH(3) from carbamoyl phosphate
Step 1 of 1:
- Carbamate kinase 1 (EC 2.7.2.2), 12 proteins: hydrogencarbonate + NH4(+) + ATP = carbamoyl phosphate + ADP + H2O + H(+)
- Carbamate kinase (EC 2.7.2.2), 12 proteins: hydrogencarbonate + NH4(+) + ATP = carbamoyl phosphate + ADP + H2O + H(+)
- Carbamate kinase 2 (EC 2.7.2.2), 11 proteins: hydrogencarbonate + NH4(+) + ATP = carbamoyl phosphate + ADP + H2O + H(+)
- Carbamate kinase 3 (EC 2.7.2.2), 1 protein: hydrogencarbonate + NH4(+) + ATP = carbamoyl phosphate + ADP + H2O + H(+)
